Enzyme class EC 2.7.4.-: Transferases > Transferring phosphorus-containing groups > Phosphotransferases with a phosphate group as acceptor

Members:

- EC 2.7.4.1: ATP-polyphosphate phosphotransferase. [phosphate](n) + ATP = [phosphate](n+1) + ADP
- EC 2.7.4.2: phosphomevalonate kinase. (R)-5-phosphomevalonate + ATP = (R)-5-diphosphomevalonate + ADP
- EC 2.7.4.3: adenylate kinase. AMP + ATP = 2 ADP
- EC 2.7.4.4: nucleoside-phosphate kinase. a ribonucleoside 5'-phosphate + ATP = a ribonucleoside 5'-diphosphate + ADP
- EC 2.7.4.5: Transferred entry: 2.7.4.14 (UMP/CMP kinase)
- EC 2.7.4.6: nucleoside-diphosphate kinase. (1) a ribonucleoside 5'-diphosphate + ATP = a ribonucleoside 5'-triphosphate + ADP. (2) a 2'-deoxyribonucleoside 5'-diphosphate + ATP = a 2'-deoxyribonucleoside 5'-triphosphate + ADP
- EC 2.7.4.7: phosphooxymethylpyrimidine kinase. 4-amino-2-methyl-5-(phosphooxymethyl)pyrimidine + ATP = 4-amino-2-methyl-5-(diphosphooxymethyl)pyrimidine + ADP
- EC 2.7.4.8: guanylate kinase. GMP + ATP = GDP + ADP
- EC 2.7.4.9: dTMP kinase. dTMP + ATP = dTDP + ADP
- EC 2.7.4.10: nucleoside-triphosphate--adenylate kinase. a ribonucleoside 5'-triphosphate + AMP = a ribonucleoside 5'-diphosphate + ADP
- EC 2.7.4.11: (deoxy)adenylate kinase. dAMP + ATP = dADP + ADP
- EC 2.7.4.12: T2-induced deoxynucleotide kinase. (1) dGMP + ATP = dGDP + ADP. (2) dTMP + ATP = dTDP + ADP
- EC 2.7.4.13: (deoxy)nucleoside-phosphate kinase. a 2'-deoxyribonucleoside 5'-phosphate + ATP = a 2'-deoxyribonucleoside 5'-diphosphate + ADP
- EC 2.7.4.14: UMP/CMP kinase. (1) CMP + ATP = CDP + ADP. (2) dCMP + ATP = dCDP + ADP. (3) UMP + ATP = UDP + ADP
- EC 2.7.4.15: thiamine-diphosphate kinase. thiamine diphosphate + ATP = thiamine triphosphate + ADP
- EC 2.7.4.16: thiamine-phosphate kinase. thiamine phosphate + ATP = thiamine diphosphate + ADP
- EC 2.7.4.17: 3-phosphoglyceroyl-phosphate--polyphosphate phosphotransferase. [phosphate](n) + (2R)-3-phospho-glyceroyl phosphate = [phosphate](n+1) + (2R)-3-phosphoglycerate
- EC 2.7.4.18: farnesyl-diphosphate kinase. (2E,6E)-farnesyl diphosphate + ATP = (2E,6E)-farnesyl triphosphate + ADP
- EC 2.7.4.19: 5-methyldeoxycytidine-5'-phosphate kinase. 5-methyldeoxycytidine 5'-phosphate + ATP = 5-methyldeoxycytidine diphosphate + ADP
- EC 2.7.4.20: dolichyl-diphosphate--polyphosphate phosphotransferase. a di-trans,poly-cis-dolichyl diphosphate + [phosphate](n) = [phosphate](n+1) + a di-trans,poly-cis-dolichyl phosphate
- EC 2.7.4.21: inositol-hexakisphosphate 5-kinase. (1) 1D-myo-inositol hexakisphosphate + ATP = 5-diphospho-1D-myo-inositol 1,2,3,4,6-pentakisphosphate + ADP. (2) 1-diphospho-1D-myo-inositol 2,3,4,5,6-pentakisphosphate + ATP + H(+) = 1,5-bis(diphospho)-1D-myo-inositol 2,3,4,6-tetrakisphosphate + ADP
- EC 2.7.4.22: UMP kinase. UMP + ATP = UDP + ADP
- EC 2.7.4.23: ribose 1,5-bisphosphate phosphokinase. alpha-D-ribose 1,5-bisphosphate + ATP = 5-phospho-alpha-D-ribose 1-diphosphate + ADP
- EC 2.7.4.24: diphosphoinositol-pentakisphosphate 1-kinase. (1) 1D-myo-inositol hexakisphosphate + ATP = 1-diphospho-1D-myo-inositol 2,3,4,5,6-pentakisphosphate + ADP. (2) 5-diphospho-1D-myo-inositol 1,2,3,4,6-pentakisphosphate + ATP + H(+) = 1,5-bis(diphospho)-1D-myo-inositol 2,3,4,6-tetrakisphosphate + ADP
- EC 2.7.4.25: (d)CMP kinase. (1) CMP + ATP = CDP + ADP. (2) dCMP + ATP = dCDP + ADP
- EC 2.7.4.26: isopentenyl phosphate kinase. isopentenyl phosphate + ATP = isopentenyl diphosphate + ADP
- EC 2.7.4.27: ([Pyruvate, phosphate dikinase] phosphate) phosphotransferase. N(tele)-phospho-L-histidyl/O-phospho-L-threonyl-[pyruvate, phosphate dikinase] + phosphate + H(+) = N(tele)-phospho-L-histidyl/L-threonyl-[pyruvate, phosphate dikinase] + diphosphate
- EC 2.7.4.28: ([Pyruvate, water dikinase] phosphate) phosphotransferase. [pyruvate, water dikinase]-phosphate + phosphate + H(+) = [pyruvate, water dikinase] + diphosphate
- EC 2.7.4.29: Kdo2-lipid A phosphotransferase. di-trans,octa-cis-undecaprenyl diphosphate + alpha-Kdo-(2->4)-alpha-Kdo-(2->6)-lipid A (E. coli) = (Kdo)2-lipid A 1-diphosphate + di-trans,octa-cis-undecaprenyl phosphate
- EC 2.7.4.30: Transferred entry: 2.7.8.43 (lipid A phosphoethanolamine transferase)
- EC 2.7.4.31: [5-(aminomethyl)furan-3-yl]methyl phosphate kinase. [5-(aminomethyl)-3-furyl]methyl phosphate + ATP = [5-(aminomethyl)furan-3-yl]methyl diphosphate + ADP
- EC 2.7.4.32: farnesyl phosphate kinase. (2E,6E)-farnesyl phosphate + CTP = CDP + (2E,6E)-farnesyl diphosphate
- EC 2.7.4.33: AMP-polyphosphate phosphotransferase. [phosphate](n) + ADP = [phosphate](n+1) + AMP
- EC 2.7.4.34: GDP-polyphosphate phosphotransferase. [phosphate](n) + GTP = [phosphate](n+1) + GDP
- EC 2.7.4.n1: Transferred entry: 2.7.4.27 (([Pyruvate, phosphate dikinase] phosphate) phosphotransferase)
- EC 2.7.4.n2: Transferred entry: 2.7.4.28 (([Pyruvate, water dikinase] phosphate) phosphotransferase)
